Reaction: beta-D-galactose + XXXG xyloglucan oligosaccharide = XXLG xyloglucan oligosaccharide + H2O
Mass and charge balanced.
Compounds:
- beta-D-galactose (MNXM112; chebi:27667), C6H12O6, charge 0, SMILES OC[C@H]1O[C@@H](O)[C@H](O)[C@@H](O)[C@H]1O
- XXXG xyloglucan oligosaccharide (MNXM5333; metacycM:CPD-13375), C39H66O33, charge 0, SMILES OC[C@H]1OC(O)[C@H](O)[C@@H](O)[C@@H]1O[C@@H]1O[C@H](CO[C@H]2OC[C@@H](O)[C@H](O)[C@H]2O)[C@@H](O[C@@H]2O[C@H](CO[C@H]3OC[C@@H](O)[C@H](O)[C@H]3O)[C@@H](O[C@@H]3O[C@H](CO[C@H]4OC[C@@H](O)[C@H](O)[C@H]4O)[C@@H](O)[C@H](O)[C@H]3O)[C@H](O)[C@H]2O)[C@H](O)[C@H]1O
- XXLG xyloglucan oligosaccharide (MNXM9240; metacycM:CPD-13376), C45H76O38, charge 0, SMILES OC[C@H]1O[C@@H](O[C@H]2[C@@H](OC[C@H]3O[C@@H](O[C@H]4[C@H](O)[C@@H](O)C(O)O[C@@H]4CO)[C@H](O)[C@@H](O)[C@@H]3O[C@@H]3O[C@H](CO[C@H]4OC[C@@H](O)[C@H](O)[C@H]4O)[C@@H](O[C@@H]4O[C@H](CO[C@H]5OC[C@@H](O)[C@H](O)[C@H]5O)[C@@H](O)[C@H](O)[C@H]4O)[C@H](O)[C@H]3O)OC[C@@H](O)[C@@H]2O)[C@H](O)[C@@H](O)[C@H]1O
- H2O (WATER; mnx:WATER), H2O, charge 0, SMILES [H]O[H]

The same reaction in each source database:
- ModelSEED: H2O + XXLG xyloglucan oligosaccharide = beta D-Galactose + XXXG xyloglucan oligosaccharide

Names: xyloglucan XXLG oligosaccharide beta-galactosidase; RXN-12398.c; beta-galactosidase
EC numbers: 3.2.1.23 (beta-galactosidase)
Source identifiers: ModelSEED rxn22867
MetaNetX MNXR176403
